LNX2 (Homo sapiens): relations recorded in Comparative Toxicogenomics Database
Pathway Commons computed the links between genes from records about chemicals. Many just mean that two genes share a chemical or a treatment in the cited papers.

LNX2 is affected by 2,3,7,8-tetrachlorodibenzodioxine [PMID 20106945, 29704546]; CGP 52608 [PMID 28238834]; CH-223191 [PMID 29704546]; Lactic Acid [PMID 30851411]; N(alpha)-methyl-L-tryptophan [PMID 31054353]; aflatoxin B1 [PMID 27153756]; all-trans-retinoic acid [PMID 33167477]; aristolochic acid A [PMID 33212167]; cyclosporin A [PMID 25562108]; doxorubicin [PMID 29803840]; ethyl methanesulfonate [PMID 23649840]; formaldehyde [PMID 23649840]; leflunomide [PMID 28988120]; methyl methanesulfonate [PMID 23649840]; polychlorobiphenyl [PMID 21334430]; quercetin [PMID 21632981]; sodium arsenite [PMID 34032870]; sunitinib [PMID 31533062]; tert-butyl hydroperoxide [PMID 29432895]; trichostatin A [PMID 28542535]; urethane [PMID 28818685]; valproic acid [PMID 29154799].
LNX2 is in a complex with RORA.